Pathway: protein lipoylation via endogenous pathway
Organism: Wolbachia pipientis subsp. Culex pipiens (strain wPip)

Class: Protein modification

Sub-pathway: protein N(6)-(lipoyl)lysine from octanoyl-[acyl-carrier-protein]
Step 1 of 2: Octanoyltransferase, gene lipB (WP0650), UniProt B3CLJ0, EC 2.3.1.181
  octanoyl-[ACP] + L-lysyl-[protein] = N(6)-octanoyl-L-lysyl-[protein] + holo-[ACP] + H(+) [RHEA:17665]
  Location: Cytoplasm
  Evidence for the pathway: by sequence model
Step 2 of 2: Lipoyl synthase, gene lipA (WP0235), UniProt B3CP16, EC 2.8.1.8
  [[Fe-S] cluster scaffold protein carrying a second [4Fe-4S](2+) cluster] + N(6)-octanoyl-L-lysyl-[protein] + 2 oxidized [2Fe-2S]-[ferredoxin] + 2 S-adenosyl-L-methionine + 4 H(+) = [[Fe-S] cluster scaffold protein] + N(6)-[(R)-dihydrolipoyl]-L-lysyl-[protein] + 4 Fe(3+) + 2 hydrogen sulfide + 2 5'-deoxyadenosine + 2 L-methionine + 2 reduced [2Fe-2S]-[ferredoxin] [RHEA:16585]
  Cofactors: [4Fe-4S] cluster
  Location: Cytoplasm
  Function: Catalyzes the radical-mediated insertion of two sulfur atoms into the C-6 and C-8 positions of the octanoyl moiety bound to the lipoyl domains of lipoate-dependent enzymes, thereby converting the octanoylated domains into lipoylated derivatives.
  Evidence for the pathway: by sequence model
